AT4G08530, bifunctional inhibitor/lipid-transfer protein/seed storage 2S albumin superfamily protein (Arabidopsis thaliana)
============================================================

Lipid-related gene in the LIPID MAPS Proteome Database (LMP010668). Gene ID 826412. UniProt Q9M0T1.

Synonyms: T15F16.16; T15F16_16
Alternate names: bifunctional inhibitor/lipid-transfer protein/seed storage 2S albumin superfamily protein
Summary: Predicted to encode a PR (pathogenesis-related) protein. Belongs to the lipid transfer protein (PR-14) family with the following members: At2g38540/LTP1, At2g38530/LTP2, At5g59320/LTP3, At5g59310/LTP4, At3g51600/LTP5, At3g08770/LTP6, At2g15050/LTP7, At2g18370/LTP8, At2g15325/LTP9, At5g01870/LTP10, At4g33355/LTP11, At3g51590/LTP12, At5g44265/LTP13, At5g62065/LTP14, At4g08530/LTP15.
Function: Plant non-specific lipid-transfer proteins transfer phospholipids as well as galactolipids across membranes. May play a role in wax or cutin deposition in the cell walls of expanding epidermal cells and certain secretory tissues (By similarity). {ECO:0000250}.
Similarity: Belongs to the plant LTP family. {ECO:0000305}.
GO function: lipid binding (IEA)
GO process: transport (IEA)
Domains: Bifunctional inhibitor/plant lipid transfer protein/seed storage helical domain